References for The TMEM88 (TMEM88) Family (TC 9.B.389)

Jang, J.S., H.S. Jeon, Z. Sun, M.C. Aubry, H. Tang, C.H. Park, F. Rakhshan, D.A. Schultz, C.P. Kolbert, R. Lupu, J.Y. Park, C.C. Harris, P. Yang, and J. Jen. (2012). Increased miR-708 expression in NSCLC and its association with poor survival in lung adenocarcinoma from never smokers. Clin Cancer Res 18: 3658-3667.
Lee, H.J., D. Finkelstein, X. Li, D. Wu, D.L. Shi, and J.J. Zheng. (2010). Identification of transmembrane protein 88 (TMEM88) as a dishevelled-binding protein. J. Biol. Chem. 285: 41549-41556.
Li, L.Y., C.C. Yang, S.W. Li, Y.M. Liu, H.D. Li, S. Hu, H. Zhou, J.L. Wang, H. Shen, X.M. Meng, J. Li, and T. Xu. (2020). TMEM88 modulates the secretion of inflammatory factors by regulating YAP signaling pathway in alcoholic liver disease. Inflamm Res. [Epub: Ahead of Print]
Xu, T., L. Pan, L. Li, S. Hu, H. Zhou, C. Yang, J. Yang, H. Li, Y. Liu, X. Meng, and J. Li. (2020). MicroRNA-708 modulates Hepatic Stellate Cells activation and enhances extracellular matrix accumulation via direct targeting TMEM88. J Cell Mol Med. [Epub: Ahead of Print]
Xu, T., L.X. Pan, Y.X. Ge, P. Li, X.M. Meng, C. Huang, and J. Li. (2018). TMEM88 mediates inflammatory cytokines secretion by regulating JNK/P38 and canonical Wnt/β-catenin signaling pathway in LX-2 cells. Inflammopharmacology 26: 1339-1348.
Yu, X., X. Zhang, Y. Zhang, G. Jiang, X. Mao, and F. Jin. (2015). Cytosolic TMEM88 promotes triple-negative breast cancer by interacting with Dvl. Oncotarget 6: 25034-25045.